Organism: Saccharomyces cerevisiae S288C
Assembly: Homodimer

Components:
glutathione (CHEBI:16856), 2 copies
iron-sulfur cluster (CHEBI:30408), 1 copy
GRX5 (Monothiol glutaredoxin-5, mitochondrial, UniProt Q02784), 2 copies

Evidence: biological system reconstruction evidence based on inference from background scientific knowledge used in manual assertion (ECO:0005547)
References: PMID 32910989, PMID 24032439, PMID 11950925

Complex: GRX5 iron-sulfur cluster assembly homodimer complex
Complex Portal accession: CPX-6957
Also called: GRX5 Fe-S cluster assembly complex; Monothiol iron-sulfur assembly complex, GRX5; Class II iron-sulfur assembly complex, GRX5

Reversibly binds Fe-S clusters and appears to play a role in Fe-S cluster assembly and trafficking. May also participate in the maturation of [4Fe-4S]2+ cluster-containing proteins in a glutathione-independent manner, possibly as a carrier protein to mediate the transfer of preassembled [4Fe-4S]2+ cluster to target proteins. Active in the mitchondria.

Gene Ontology: protein maturation (GO:0051604); mitochondrial matrix (GO:0005759); iron-sulfur cluster assembly complex (GO:1990229); iron-sulfur cluster assembly (GO:0016226); intracellular iron ion homeostasis (GO:0006879)